ochratoxin A biosynthetic gene cluster (FunBGCs FBGC00128)

Organism: Aspergillus westerdijkiae CECT 2948
Core enzymes: HR-PKS, NRPS

Genes, in cluster order
- otaD (AUS29496.1; 492 aa, -): FAD-dependent halogenase OtaD
- otaR1 (AUS29497.1; 238 aa, -): transcription factor OtaR1
- otaC (AUS29498.1; 514 aa, +): cytochrome P450 monooxygenase OtaC
- otaB (AUS29499.1; 1883 aa, +): nonribosomal peptide synthetase OtaB
- otaY (128 aa, -): probable cyclase OtaY
- otaA (AUS29500.1; 2535 aa, +): polyketide synthase OtaA

References: PMID 29324288, doi:10.1016/j.ijfoodmicro.2017.12.028